Slitrk2 (MGI:MGI:2679449)
Organism: Mus musculus
Type: Gene Ontology causal activity model

Annotated activities:
- Slitrk2 acts causally upstream of or within axonogenesis [PMID 14550773]
Other statements:
- Slitrk2 (located in membrane) [PMID 14550773]